Possible Homo sapiens genes, matched automatically to the figure's text: EGFR, IGF1R, UNK

Caption: In RTK-driven tumors, essential signals are transduced from the receptor to various kinases. Upon blocking the original cancer driver, resistance can be conferred by an untargeted receptor. Some receptors, however, do not provide the full complement of essential resistance signals, or simultaneously activate pathways that inhibit cell viability. Differences in the required complement of downstream pathway activation results in particular receptors being more or less capable of driving bypass resistance. Understanding these pathway dependencies will identify points for therapeutic intervention and better methods to identify which receptor is driving resistance.
Paper: JNK pathway activation modulates acquired resistance to EGFR/HER2 targeted therapies. Simin Manole, et al. Cancer Res. ;76(18):5219-5228. PMC5026573, F6
Pathway figure: JNK pathway activation modulates acquired resistance to EGFR/HER2 targeted therapies
